Lipoteichoic acid biosynthesis in Staphylococcus xylosus

Class: Cell wall biogenesis

Member: D-alanine--D-alanyl carrier protein ligase, gene dltA, UniProt Q9X2N4, EC 6.2.1.54
  holo-[D-alanyl-carrier protein] + D-alanine + ATP = D-alanyl-[D-alanyl-carrier protein] + AMP + diphosphate [RHEA:55132]
  Location: Cytoplasm
  Function: Catalyzes the first step in the D-alanylation of lipoteichoic acid (LTA), the activation of D-alanine and its transfer onto the D-alanyl carrier protein (Dcp) DltC. In an ATP-dependent two-step reaction, forms a high energy D-alanyl-AMP intermediate, followed by transfer of the D-alanyl residue as a thiol ester to the phosphopantheinyl prosthetic group of the Dcp. D-alanylation of LTA plays an important role in modulating the properties of the cell wall in Gram-positive bacteria, influencing the net charge of the cell wall.
  Evidence for the pathway: by sequence model
Member: D-alanyl carrier protein, gene dltC, UniProt Q9X2N6
  Location: Cytoplasm
  Function: Carrier protein involved in the D-alanylation of lipoteichoic acid (LTA). The loading of thioester-linked D-alanine onto DltC is catalyzed by D-alanine--D-alanyl carrier protein ligase DltA. The DltC-carried D-alanyl group is further transferred to cell membrane phosphatidylglycerol (PG) by forming an ester bond, probably catalyzed by DltD. D-alanylation of LTA plays an important role in modulating the properties of the cell wall in Gram-positive bacteria, influencing the net charge of the cell wall.
  Evidence for the pathway: by sequence model
